Automatic matches of the figure's words to Homo sapiens gene names (unchecked): NFKB1, MMP9, RELB, RELA, NFKB2, LRP1, REL

Caption: CyPA promotes neurodegeneration. ApoE2 and ApoE3 secreted by astrocytes, but not ApoE4, stimulates the low-density lipoprotein receptor-related protein 1 (LRP1) on pericytes. This event suppresses the pro-inflammatory pathway orchestrated by CyPA that leads to NF-kB and MMP-9 activation. As a consequence, the MMP-9-mediated degradation of tight junction and basement membrane proteins that causes BBB breakdown and neuronal dysfunction is inhibited
Paper: Cyclophilin A: a key player for human disease. P Nigro, et al. Cell Death Dis. 2013 Oct;4(10):e888. PMC3920964, F5
Pathway figure: CyPA promotes neurodegeneration
